Curated chemical-gene interactions, Comparative Toxicogenomics Database
Organism: Bos taurus

The compound results in increased activity of protein:
- SOD1 (PMID 16804677)

Interactions in context:
- the compound inhibits the reaction [PON1 protein results in increased metabolism of Paraoxon] (PMID 24563030)

Compound: Nickel (MeSH D009532)
